# beta-glucan degradation locus of Bacteroides cellulosilyticus (PUL0537)

Experimentally studied polysaccharide utilization locus (dbCAN-PUL).
Substrate: beta-glucan
Direction: degradation
Organism: Bacteroides cellulosilyticus
Genome: CP012801.1, 2262180-2278234
Loci: BcellWH2_01926-BcellWH2_01932
Evidence: RNA-Seq
PMID: 23976882
CAZyme families: GH157,GH3
Paper: Effects of diet on resource utilization by a model human gut microbiota containing Bacteroides cellulosilyticus WH2, a symbiont with an extensive glycobiome. 23976882, PLoS Biol. 2013;11(8):e1001637. doi: 10.1371/journal.pbio.1001637. Epub 2013 Aug 20.

The human gut microbiota is an important metabolic organ, yet little is known about how its individual species interact, establish dominant positions, and respond to changes in environmental factors such as diet. In this study, gnotobiotic mice were colonized with an artificial microbiota comprising 12 sequenced human gut bacterial species and fed oscillating diets of disparate composition. Rapid, reproducible, and reversible changes in the structure of this assemblage were observed. Time-series microbial RNA-Seq analyses revealed staggered functional responses to diet shifts throughout the assemblage that were heavily focused on carbohydrate and amino acid metabolism. High-resolution shotgun metaproteomics confirmed many of these responses at a protein level. One member, Bacteroides cellulosilyticus WH2, proved exceptionally fit regardless of diet. Its genome encoded more carbohydrate active enzymes than any previously sequenced member of the Bacteroidetes. Transcriptional profiling indicated that B. cellulosilyticus WH2 is an adaptive forager that tailors its versatile carbohydrate utilization strategy to available dietary polysaccharides, with a strong emphasis on plant-derived xylans abundant in dietary staples like cereal grains. Two highly expressed, diet-specific polysaccharide utilization loci (PULs) in B. cellulosilyticus WH2 were identified, one with characteristics of xylan utilization systems. Introduction of a B. cellulosilyticus WH2 library comprising >90,000 isogenic transposon mutants into gnotobiotic mice, along with the other artificial community members, confirmed that these loci represent critical diet-specific fitness determinants. Carbohydrates that trigger dramatic increases in expression of these two loci and many of the organism's 111 other predicted PULs were identified by RNA-Seq during in vitro growth on 31 distinct carbohydrate substrates, allowing us to better interpret in vivo RNA-Seq and proteomics data. These results offer insight into how gut microbes adapt to dietary perturbations at both a community level and from the perspective of a well-adapted symbiont with exceptional saccharolytic capabilities, and illustrate the value of artificial communities.

Genes in order:

BcellWH2_01926 (bglX_2), 1-2325 (-): CAZyme, GH3
BcellWH2_01927 (bglX_3), 2328-4838 (-): CAZyme, GH3
BcellWH2_01928, 5056-6732 (-): SusD family protein
BcellWH2_01929, 6753-9833 (-): transporter, TC 1.B.14.6.1
BcellWH2_01930, 9877-9972 (+): hypothetical protein
BcellWH2_01931, 9924-11867 (-): CAZyme, GH157
BcellWH2_01932 (tmoS_6), 12063-16055 (+): transcription factor, HTH_AraC,DBD-SUPERFAMILY + 0035607